UBAP1 (Homo sapiens): relations recorded in Comparative Toxicogenomics Database
Gene-to-gene relations here were derived automatically, often by joining two papers through a shared chemical. They need not mean that one gene acts on the other.

UBAP1 has its expression controlled by INS [PMID 28628672].
UBAP1 has its state changed by OGA.
UBAP1 is affected by 3-isobutyl-1-methyl-7H-xanthine [PMID 28628672]; 4,4'-sulfonyldiphenol [PMID 31601247]; N(alpha)-methyl-L-tryptophan [PMID 31054353]; Zinc deficiency [PMID 18593933]; all-trans-retinoic acid [PMID 33167477]; bisphenol A [PMID 31601247]; bisphenol F [PMID 28628672]; butan-1-ol [PMID 29432896]; caffeine [PMID 35688186]; cobalt dichloride [PMID 19376846]; copper(II) sulfate [PMID 19549813]; cyclosporin A [PMID 25562108]; cylindrospermopsin [PMID 24921660]; dexamethasone [PMID 28628672]; enzyme inhibitor [PMID 23301498]; indometacin [PMID 28628672]; levonorgestrel [PMID 19074003]; sunitinib [PMID 31533062]; testosterone undecanoate [PMID 19074003]; valproic acid [PMID 17292431, 25979313, 28001369].